DUMP biosynthesis in Dictyostelium discoideum (Social amoeba)

Class: Pyrimidine metabolism

Sub-pathway: dUMP from dCTP (dUTP route)
Step 2 of 2: Deoxyuridine 5'-triphosphate nucleotidohydrolase, mitochondrial, gene dut, UniProt Q54BW5, EC 3.6.1.23
  dUTP + H2O = dUMP + diphosphate + H(+) [RHEA:10248] PMID:31910901
  Cofactors: Mg(2+)
  Location: Mitochondrion
  Function: This enzyme is involved in nucleotide metabolism: it produces dUMP, the immediate precursor of thymidine nucleotides and it decreases the intracellular concentration of dUTP so that uracil cannot be incorporated into DNA.
  Evidence for the pathway: experimental (PMID:31910901)
